RHEA:41912: (2E)-hexadecenoyl-[ACP] + NADPH + H(+) = hexadecanoyl-[ACP] + NADP(+)

Participants:
- (2E)-hexadecenoyl-[ACP]: GENERIC:9651; reactive part O-(S-2E-hexadecenoylpantetheine-4'-phosphoryl)-L-serine residue (CHEBI:78481)
- NADPH [NADPH(4−)]: CHEBI:57783; formula C21H26N7O17P3, charge -4; SMILES NC(=O)C1=CN([C@@H]2O[C@H](COP(=O)([O-])OP(=O)([O-])OC[C@H]3O[C@@H](n4cnc5c(N)ncnc54)[C@H](OP(=O)([O-])[O-])[C@@H]3O)[C@@H](O)[C@H]2O)C=CC1
- H(+) [hydron]: CHEBI:15378; formula H, charge 1; SMILES [H+]
- hexadecanoyl-[ACP]: GENERIC:9652; reactive part O-(S-hexadecanoylpantetheine-4'-phosphoryl)-L-serine residue (CHEBI:78483)
- NADP(+) [NADP(3−)]: CHEBI:58349; formula C21H25N7O17P3, charge -3; SMILES NC(=O)c1ccc[n+]([C@@H]2O[C@H](COP(=O)([O-])OP(=O)([O-])OC[C@H]3O[C@@H](n4cnc5c(N)ncnc54)[C@H](OP(=O)([O-])[O-])[C@@H]3O)[C@@H](O)[C@H]2O)c1
Reaction SMILES (left to right): *N[C@@H](COP(=O)([O-])OCC(C)(C)[C@@H](O)C(=O)NCCC(=O)NCCSC(=O)/C=C/CCCCCCCCCCCCC)C(*)=O.NC(=O)C1=CN([C@@H]2O[C@H](COP(=O)([O-])OP(=O)([O-])OC[C@H]3O[C@@H](N4C=NC5=C4N=CN=C5N)[C@H](OP(=O)([O-])[O-])[C@@H]3O)[C@@H](O)[C@H]2O)C=CC1.[H+]>>*N[C@@H](COP(=O)([O-])OCC(C)(C)[C@@H](O)C(=O)NCCC(=O)NCCSC(=O)CCCCCCCCCCCCCCC)C(*)=O.NC(=O)C1=CC=C[N+]([C@@H]2O[C@H](COP(=O)([O-])OP(=O)([O-])OC[C@H]3O[C@@H](N4C=NC5=C4N=CN=C5N)[C@H](OP(=O)([O-])[O-])[C@@H]3O)[C@@H](O)[C@H]2O)=C1
Status: approved, chemically balanced.

Enzymes curated in Swiss-Prot (9 proteins, 5 organisms):
- Homo sapiens (Human): FASN, Fatty acid synthase (P49327; physiological direction left-to-right; experimental; PMID:7567999, PMID:8962082, PMID:9356448); MECR, Enoyl-[acyl-carrier-protein] reductase, mitochondrial (Q9BV79; physiological direction left-to-right; curator inference; PMID:18479707)
- Bos taurus (Bovine): FASN, Fatty acid synthase (Q71SP7; physiological direction left-to-right; curator inference; PMID:16772574); MECR, Enoyl-[acyl-carrier-protein] reductase, mitochondrial (Q7YS70; physiological direction left-to-right; by similarity)
- Gallus gallus (Chicken): FASN, Fatty acid synthase (P12276; physiological direction left-to-right; by similarity)
- Mus musculus (Mouse): Fasn, Fatty acid synthase (P19096; physiological direction left-to-right; by similarity); Mecr, Enoyl-[acyl-carrier-protein] reductase, mitochondrial (Q9DCS3; physiological direction left-to-right; by similarity)
- Rattus norvegicus (Rat): Fasn, Fatty acid synthase (P12785; physiological direction left-to-right; by similarity); Mecr, Enoyl-[acyl-carrier-protein] reductase, mitochondrial (Q9Z311; physiological direction left-to-right; by similarity)

Literature: PMID:7567999, PMID:9356448, PMID:8962082
